Relations of Homo sapiens MIR5089 in Comparative Toxicogenomics Database, through Pathway Commons

MIR5089 is affected by decabromodiphenyl ether [PMID 34166751]; sodium arsenite [PMID 28972549].